# PLA2G7
Organism: Homo sapiens

Complexes listed under this subunit:
PLA2G7 x2 [PDB; PDB:3f97, PDB:6m06, PDB:6m08, PDB:5yea, PDB:3f96, PDB:3f9c, PDB:6m07, PDB:5i9i]